EC 4.2.1.49: urocanate hydratase (BRENDA) (part 1 of 2)
Reaction: 3-(5-oxo-4,5-dihydro-3H-imidazol-4-yl)propanoate = Urocanate + H2O
Class: Lyases > Carbon-oxygen lyases > Hydro-lyases
Synonyms: Urocanase, Hydratase, urocanate, 4'-Imidazolone-5'-propionate hydro-lyase, 4-Imidazolone-5'-propionate hydrolyase, Imidazolonepropionate hydrolase, 4,5-dihydro-4-oxo-5-imidazole-propanoate hydro-lyase, UROC1, HutU
BRENDA pathways: histidine metabolism
KEGG pathways: Histidine metabolism
MetaCyc pathways: L-histidine degradation I; L-histidine degradation II; L-histidine degradation III; L-histidine degradation VI

Kaminskas, E.; Kimhi, Y.; Magasanik, B. Urocanase and N-formimino-L-glutamate formiminohydrolase of Bacillus subtilis, two enzymes of the histidine degradation pathway (1970), J. Biol. Chem., 245, 3536-3544.
Organisms: Bacillus subtilis, Bacillus subtilis SH-11, Klebsiella aerogenes, Salmonella enterica subsp. enterica serovar Typhimurium
Protein: derived from SB 19 [Bacillus subtilis, Bacillus subtilis SH-11]
Reaction and mechanism: 3-(5-oxo-4,5-dihydro-3H-imidazol-4-yl)propanoate = urocanate + H2O (enzyme catalyzes a complex reaction involving an intramolecular oxidation-reduction with the addition of a molecule of water and a conversion of the imidazole ring into a highly unstable imidazolone ring) [Bacillus subtilis]
Natural substrates and products: Urocanate + H2O -> ? [Salmonella enterica subsp. enterica serovar Typhimurium, Klebsiella aerogenes]; Urocanate + H2O -> ? (an enzyme in the histidine catabolism) [Bacillus subtilis, Bacillus subtilis SH-11]
Substrates and products: Urocanate + H2O -> 4,5-Dihydro-4-oxo-5-imidazolepropanoate [Salmonella enterica subsp. enterica serovar Typhimurium, Bacillus subtilis, Klebsiella aerogenes, Bacillus subtilis SH-11]
Inhibitors (-): Imidazolepropionate (competitive) [Bacillus subtilis]
KM: 0.077 mM for Urocanate [Bacillus subtilis]
Specific activity: 0.278 µmol/min/mg [Bacillus subtilis]
Subunits: dimer (2 * 60000, SDS-PAGE) [Bacillus subtilis]
Molecular weight: 60000 Da (2 * 60000, SDS-PAGE) [Bacillus subtilis]; 120000 Da (sucrose density gradient centrifugation) [Bacillus subtilis]
pH optimum: 7.2-8 [Bacillus subtilis]
Thermal stability: 50 °C (5 min, 60% loss of activity) [Bacillus subtilis]; 60 °C (5 min, 80% loss of activity) [Bacillus subtilis]; 70 °C (5 min, 100% loss of activity) [Bacillus subtilis]
Stability: highly unstable enzyme, pyridoxal 5'-phosphate partially stabilizes [Bacillus subtilis]
Storage: -20¦C, 40% loss of activity after 3 months [Bacillus subtilis]; addition of glycerol to a final concentration of 50% prevents inactivation of the enzyme at 4¦C [Bacillus subtilis]; presence of 0.01 M 2-mercaptoethanol in the buffer results in total inactivation of the enzyme upon freezing [Bacillus subtilis]
Purification: partial [Bacillus subtilis]

George, D.J.; Phillips, A.T. Identification of alpha-ketobutyrate as the prosthetic group of urocanase from Pseudomonas putida (1970), J. Biol. Chem., 245, 528-537.
Organisms: Felis catus, Gallus gallus, Pseudomonas putida
Reaction and mechanism: 3-(5-oxo-4,5-dihydro-3H-imidazol-4-yl)propanoate = urocanate + H2O (reaction mechanism) [Gallus gallus, Pseudomonas putida, Felis catus]
Natural substrates and products: Urocanate + H2O -> ? [Gallus gallus, Felis catus]; Urocanate + H2O -> ? (an enzyme in the histidine catabolism) [Pseudomonas putida]
Substrates and products: Urocanate + H2O -> 4,5-Dihydro-4-oxo-5-imidazolepropanoate [Gallus gallus, Pseudomonas putida, Felis catus]
Inhibitors (-): cyanide (KCN) [Pseudomonas putida]; fumarate [Pseudomonas putida]; hydroxylamine [Pseudomonas putida]; Imidazolepropionate [Pseudomonas putida]; KBH4 [Pseudomonas putida]; NaBH4 [Pseudomonas putida]; phenylhydrazine [Pseudomonas putida]; Semicarbazide [Pseudomonas putida]
KM: 0.24 mM for Urocanate [Pseudomonas putida]
Specific activity: 2.16 µmol/min/mg [Pseudomonas putida]
Source tissue: liver [Gallus gallus, Felis catus]
Molecular weight: 110000 Da (sedimentation equilibrium centrifugation) [Pseudomonas putida]
pH optimum: 7.5 [Pseudomonas putida]

Kaeppeli, F.; Retey, J. Studies on the mechanism and stereospecificity of the urocanase reaction (1971), Eur. J. Biochem., 23, 198-202.
Organisms: Bos taurus, Pseudomonas putida
Protein: ATCC 11299 [Pseudomonas putida]
Reaction and mechanism: 3-(5-oxo-4,5-dihydro-3H-imidazol-4-yl)propanoate = urocanate + H2O (investigation of the mechanism and stereospecificity by using 1H-NMR and C-NMR spectroscopy #1,2,4-8,12-14#) [Pseudomonas putida]
Natural substrates and products: Urocanate + H2O -> ? [Bos taurus, Pseudomonas putida]
Substrates and products: Urocanate + H2O -> 4,5-Dihydro-4-oxo-5-imidazolepropanoate [Bos taurus, Pseudomonas putida]
Source tissue: liver [Bos taurus]

Magasanik, B.; Kaminskas, E.; Kimhi, Y. Urocanase (Bacillus subtilis) (1971), Methods Enzymol., 17B, 51-55.
Organisms: Bacillus subtilis, Bacillus subtilis SH-11, Klebsiella aerogenes
Protein: derived from SB 19 [Bacillus subtilis, Bacillus subtilis SH-11]
Natural substrates and products: Urocanate + H2O -> ? [Bacillus subtilis, Klebsiella aerogenes, Bacillus subtilis SH-11]
Substrates and products: Urocanate + H2O -> 4,5-Dihydro-4-oxo-5-imidazolepropanoate [Bacillus subtilis, Klebsiella aerogenes, Bacillus subtilis SH-11]
Inhibitors (-): Imidazolepropionate (competitive) [Bacillus subtilis]; imidazolone propionate [Bacillus subtilis]
KM: 0.077 mM for Urocanate [Bacillus subtilis]
Specific activity: 0.278 µmol/min/mg [Bacillus subtilis]
Molecular weight: 120000 Da (sucrose density gradient centrifugation) [Bacillus subtilis]
pH optimum: 7.2-8 [Bacillus subtilis]

Phillips, A.T.; George, D.J. Urocanase (Pseudomonas putida) (1971), Methods Enzymol., 17B, 73-79.
Organisms: Bos taurus, Felis catus, Pseudomonas putida
Protein: formerly Pseudomonas fluorescens ATCC 12633 [Pseudomonas putida]
Natural substrates and products: Urocanate + H2O -> ? [Bos taurus, Pseudomonas putida, Felis catus]
Substrates and products: Urocanate + H2O -> 4,5-Dihydro-4-oxo-5-imidazolepropanoate [Bos taurus, Pseudomonas putida, Felis catus]
Inhibitors (-): cyanide [Pseudomonas putida]; fumarate [Pseudomonas putida]; hydroxylamine [Bos taurus, Pseudomonas putida]; Imidazolepropionate [Bos taurus, Pseudomonas putida]; KBH4 [Pseudomonas putida]; NaBH4 [Bos taurus, Pseudomonas putida]; phenylhydrazine [Pseudomonas putida]; succinate (competitive) [Pseudomonas putida]
KM: 0.24 mM for Urocanate [Pseudomonas putida]
Specific activity: 2.12 µmol/min/mg [Pseudomonas putida]
Source tissue: liver [Bos taurus, Felis catus]
Molecular weight: 110000 Da (sedimentation equilibrium centrifugation) [Pseudomonas putida]
pH optimum: 7.5 [Pseudomonas putida]

Hassall, H.; Greenberg, D.M. Urocanase (beef liver) (1971), Methods Enzymol., 17B, 84-88.
Organisms: Bos taurus
Natural substrates and products: Urocanate + H2O -> ?
Substrates and products: Urocanate + H2O -> 4,5-Dihydro-4-oxo-5-imidazolepropanoate
Inhibitors (-): hydroxylamine; Imidazolepropionate (competitive); Imidazolepyruvate (non-competitive); NaBH4; p-mercuribenzoate; Semicarbazide
KM: 0.005 mM for Urocanate
Specific activity: 0.131 µmol/min/mg
Source tissue: liver
pH optimum: 7.2
Storage: -15¦C, stable for many months

Lynch, M.C.; Phillips, A.T. Urocanase of Pseudomonas putida (1972), J. Biol. Chem., 247, 7799-7805.
Organisms: Pseudomonas putida
Protein: formerly Pseudomonas fluorescens ATCC 12633
Natural substrates and products: Urocanate + H2O -> ?
Substrates and products: Urocanate + H2O -> 4,5-Dihydro-4-oxo-5-imidazolepropanoate
Subunits: dimer (2 * 58000, SDS-PAGE); dimer (2 * 54000 sedimentation equilibrium centrifugation)
Molecular weight: 54000 Da (2 * 54000 sedimentation equilibrium centrifugation); 58000 Da (2 * 58000, SDS-PAGE); 110000 Da (sedimentation equilibrium centrifugation)

Hug, D.H.; Roth, D. Inhibition of urocanase by cupric ion (1973), Biochim. Biophys. Acta, 293, 497-505.
Organisms: Pseudomonas putida, Pseudomonas putida A3.12
Natural substrates and products: Urocanate + H2O -> ? [Pseudomonas putida, Pseudomonas putida A3.12]
Substrates and products: Urocanate + H2O -> 4,5-Dihydro-4-oxo-5-imidazolepropanoate [Pseudomonas putida, Pseudomonas putida A3.12]
Inhibitors (-): Cu2+ (0.0003 mM, 50% inhibition) [Pseudomonas putida]; Fe2+ [Pseudomonas putida]; Hg2+ [Pseudomonas putida]; overview [Pseudomonas putida]
Ki: 0.0003 mM for Cu2+ [Pseudomonas putida]
KM: 0.04 mM for Urocanate [Pseudomonas putida]
Temperature range: Km value is not drastically altered over the temperature range of 20¦C to 40¦C [Pseudomonas putida]

Hug, D.H.; Hunter, J.K. Effect of temperature on urocanase from a psychrophile, Pseudomonas putida (1974), Biochemistry, 13, 1427-1430.
Organisms: Pseudomonas putida, Pseudomonas putida A3.12, Rattus norvegicus
Natural substrates and products: Urocanate + H2O -> ? [Rattus norvegicus, Pseudomonas putida, Pseudomonas putida A3.12]
Substrates and products: Urocanate + H2O -> 4,5-Dihydro-4-oxo-5-imidazolepropanoate [Rattus norvegicus, Pseudomonas putida, Pseudomonas putida A3.12]
Inhibitors (-): overview [Pseudomonas putida]
Temperature optimum: 30 °C [Pseudomonas putida]
Temperature range: overview [Pseudomonas putida]; 50 °C (30% of maximal activity at 0¦C, no activity about 50¦C) [Pseudomonas putida]

Cohn, M.S.; Lynch, M.C.; Phillips, A.T. Catalytic and thermodynamic properties of the urocanate hydratase reaction (1975), Biochim. Biophys. Acta, 377, 444-453.
Organisms: Pseudomonas putida
Protein: formerly Pseudomonas fluorescens ATCC 12633
Reaction and mechanism: 3-(5-oxo-4,5-dihydro-3H-imidazol-4-yl)propanoate = urocanate + H2O (catalytic and thermodynamic properties of the reaction)
Natural substrates and products: Urocanate + H2O -> ?
Substrates and products: Urocanate + H2O -> 4,5-Dihydro-4-oxo-5-imidazolepropanoate (r)
Specific activity: 1.95 µmol/min/mg
Temperature range: overview

Lane R.S.; Scheuer, S.A.; Thill, G.; Dyll, R.J. Irreversible inactivation of urocanase by 4-bromocrotonate (1976), Biochem. Biophys. Res. Commun., 71, 400-407.
Organisms: Pseudomonas putida
Protein: formerly Pseudomonas fluorescens ATCC 12633
Natural substrates and products: Urocanate + H2O -> ?
Substrates and products: Urocanate + H2O -> 4,5-Dihydro-4-oxo-5-imidazolepropanoate
Inhibitors (-): 4-bromocrotonate (irreversible inhibition); crotonate; fumarate

Egan, R.M.; Phillips, A.T. Presence of tightly bound NAD+ in urocanase of Pseudomonas putida (1977), J. Biol. Chem., 252, 5701-5707.
Organisms: Pseudomonas putida, Pseudomonas putida A3.12
Protein: formerly Pseudomonas fluorescens ATCC 12633 [Pseudomonas putida]
Natural substrates and products: Urocanate + H2O -> ? [Pseudomonas putida, Pseudomonas putida A3.12]
Substrates and products: Urocanate + H2O -> 4,5-Dihydro-4-oxo-5-imidazolepropanoate [Pseudomonas putida, Pseudomonas putida A3.12]
Cofactors: NAD+ (tightly enzyme-bound) [Pseudomonas putida]
Inhibitors (-): hydroxylamine [Pseudomonas putida]; NaBH4 [Pseudomonas putida]; phenylhydrazine [Pseudomonas putida]
Specific activity: 2.18 µmol/min/mg [Pseudomonas putida]

Klee, C.B.; La John, L.E.; Kirk, K.L.; Cohen, L.A. 2-Fluorourocanic acid, a potent reversible inhibitor of urocanase (1977), Biochem. Biophys. Res. Commun., 75, 674-681.
Organisms: Pseudomonas fluorescens
Protein: ATCC 11299b
Natural substrates and products: Urocanate + H2O -> ?
Substrates and products: 2-Fluorourocanate + H2O -> 2-Fluoroimidazolone propionate; Urocanate + H2O -> 4,5-Dihydro-4-oxo-5-imidazolepropanoate
Inhibitors (-): 2-Fluorourocanate (competitive)
KM: 0.001 mM for 2-Fluorourocanate

Hug, D.H.; O'Donnell, P.S.; Hunter, J.K. Photoactivation of urocanase in Pseudomonas putida (1978), J. Biol. Chem., 253, 7622-7629.
Organisms: Pseudomonas putida, Pseudomonas putida A3.12
Natural substrates and products: Urocanate + H2O -> ? [Pseudomonas putida, Pseudomonas putida A3.12]
Substrates and products: Urocanate + H2O -> 4,5-Dihydro-4-oxo-5-imidazolepropanoate [Pseudomonas putida, Pseudomonas putida A3.12]
Cofactors: NAD+ (tightly enzyme-bound) [Pseudomonas putida]
Inhibitors (-): cyanide [Pseudomonas putida]; hydroxylamine [Pseudomonas putida]; Imidazolepropionate [Pseudomonas putida]; Sulfide [Pseudomonas putida]; sulfite [Pseudomonas putida]
Specific activity: sulfite-treated inactive enzyme is photoactivatable [Pseudomonas putida]

Hug, D.H.; O'Donnell, P.S.; Hunter, J.K. Thioglycolate, competitive inhibitor of urocanase (1978), Biochem. Biophys. Res. Commun., 81, 1435-1442.
Organisms: Pseudomonas putida, Pseudomonas putida A3.12
Natural substrates and products: Urocanate + H2O -> ? [Pseudomonas putida, Pseudomonas putida A3.12]
Substrates and products: Urocanate + H2O -> 4,5-Dihydro-4-oxo-5-imidazolepropanoate [Pseudomonas putida, Pseudomonas putida A3.12]
Cofactors: NAD+ [Pseudomonas putida]
Inhibitors (-): 2-mercaptoethanol [Pseudomonas putida]; 3-Mercaptopropionate [Pseudomonas putida]; cyanide [Pseudomonas putida]; dithioerythritol [Pseudomonas putida]; hydroxylamine [Pseudomonas putida]; Imidazolepropionate (competitive) [Pseudomonas putida]; overview [Pseudomonas putida]; NaBH4 [Pseudomonas putida]; phenylhydrazine [Pseudomonas putida]; sulfite [Pseudomonas putida]; thioglycolate (competitive) [Pseudomonas putida]
KM: 0.7 mM for Urocanate [Pseudomonas putida]

Hacking, A.J.; Bell, M.V.; Hassall, H. The purification and properties of urocanase from Pseudomonas testosteroni (1978), Biochem. J., 171, 41-50.
Organisms: Bacillus subtilis, Bos taurus, Felis catus, Gallus gallus, Klebsiella aerogenes, Comamonas testosteroni, Comamonas testosteroni N.C.I.B. 10808
Protein: N.C.I.B. 10808 [Comamonas testosteroni, Comamonas testosteroni N.C.I.B. 10808]
Natural substrates and products: Urocanate + H2O -> ? [Gallus gallus, Bacillus subtilis, Bos taurus, Klebsiella aerogenes, Felis catus, Comamonas testosteroni, Comamonas testosteroni N.C.I.B. 10808]
Substrates and products: Urocanate + H2O -> 4,5-Dihydro-4-oxo-5-imidazolepropanoate [Gallus gallus, Bacillus subtilis, Bos taurus, Klebsiella aerogenes, Felis catus, Comamonas testosteroni, Comamonas testosteroni N.C.I.B. 10808]
Inhibitors (-): Cu2+ (non-competitive) [Comamonas testosteroni]; Hg2+ [Comamonas testosteroni]; hydroxylamine [Bos taurus]; hydroxylamine (10 mM, complete inhibition) [Comamonas testosteroni]; overview [Comamonas testosteroni]; NaBH4 [Bos taurus]; NaBH4 (strong) [Comamonas testosteroni]; phenylhydrazine [Comamonas testosteroni]; Semicarbazide [Bos taurus, Comamonas testosteroni]; sulfite [Bos taurus]; sulfite (NaHSO3) [Comamonas testosteroni]
KM: 0.248 mM for Urocanate [Comamonas testosteroni]
Specific activity: 0.248 µmol/min/mg [Comamonas testosteroni]
Source tissue: liver [Gallus gallus, Bos taurus, Felis catus]
Subunits: dimer [Bacillus subtilis]; dimer (2 * 58000, SDS-PAGE) [Comamonas testosteroni]
Molecular weight: 58000 Da (2 * 58000, SDS-PAGE) [Comamonas testosteroni]; 118000 Da (meniscus depletion method) [Comamonas testosteroni]; 120000 Da (sucrose density gradient centrifugation) [Bacillus subtilis]; 127000 Da (gel filtration) [Felis catus]
pH optimum: 7.2 [Bos taurus, Comamonas testosteroni]
Storage: -16¦C, lyophilized, stable for several weeks [Bos taurus]; -18¦C, 0.1 M phosphate buffer, pH 7.0, stable for many weeks [Comamonas testosteroni]

Keul, V.; Kaeppeli, F.; Ghosh, C.; Krebs, T.; Robinson, J.A.; Retey, J. Identification of the prosthetic group of urocanase (1979), J. Biol. Chem., 254, 843-851.
Organisms: Bos taurus, Pseudomonas putida
Protein: formerly Pseudomonas fluorescens ATCC 12633; ATCC 11299 [Pseudomonas putida]
Natural substrates and products: Urocanate + H2O -> ? [Bos taurus, Pseudomonas putida]
Substrates and products: Urocanate + H2O -> 4,5-Dihydro-4-oxo-5-imidazolepropanoate [Bos taurus, Pseudomonas putida]
Cofactors: NAD+ (tightly enzyme-bound) [Bos taurus, Pseudomonas putida]
Inhibitors (-): NaBH4 [Bos taurus, Pseudomonas putida]
Specific activity: NaBH4 treated inactive enzyme is partially photoactivatable [Pseudomonas putida]; 1.6 µmol/min/mg [Bos taurus]; 1.7 µmol/min/mg [Pseudomonas putida]
Source tissue: liver [Bos taurus]
Subunits: dimer [Pseudomonas putida]

O'Donnell, P.S.; Hug, D.H.; Hunter, J.K. Sulfhydryl groups in urocanase: Relationship to nicotinamide adenine dinucleotide binding (1980), Arch. Biochem. Biophys., 202, 242-249.
Organisms: Pseudomonas putida, Pseudomonas putida A3.12
Natural substrates and products: Urocanate + H2O -> ? (an enzyme in the histidine catabolism) [Pseudomonas putida, Pseudomonas putida A3.12]
Substrates and products: Urocanate + H2O -> 4,5-Dihydro-4-oxo-5-imidazolepropanoate [Pseudomonas putida, Pseudomonas putida A3.12]
Cofactors: NAD+ (tightly enzyme-bound) [Pseudomonas putida]
Inhibitors (-): Cu2+ [Pseudomonas putida]; Hg2+ [Pseudomonas putida]; overview [Pseudomonas putida]; NaBH4 [Pseudomonas putida]; p-chloromercuriphenylsulfonate [Pseudomonas putida]; p-mercuribenzoate [Pseudomonas putida]; sulfite [Pseudomonas putida]

Gerlinger, E.; Hull, W.E.; Retey, J. Mechanistic study of urocanase reaction using deuterated substrates and 1H-NMR spectroscopy (1981), Eur. J. Biochem., 117, 629-634.
Organisms: Pseudomonas putida
Protein: ATCC 11299
Reaction and mechanism: 3-(5-oxo-4,5-dihydro-3H-imidazol-4-yl)propanoate = urocanate + H2O (investigation of the mechanism and stereospecificity by using 1H-NMR and C-NMR spectroscopy #1,2,4-8,12-14#)
Natural substrates and products: Urocanate + H2O -> ?
Substrates and products: Urocanate + H2O -> 4,5-Dihydro-4-oxo-5-imidazolepropanoate
Cofactors: NAD+

Hug, D.H.; Hunter, J.K. Roles of cysteine sulfinate and transaminase on in vivo dark reversion of urocanase in Pseudomonas putida (1982), J. Bacteriol., 151, 813-818.
Organisms: Pseudomonas putida, Pseudomonas putida A3.12
Natural substrates and products: Urocanate + H2O -> ? [Pseudomonas putida, Pseudomonas putida A3.12]
Substrates and products: Urocanate + H2O -> 4,5-Dihydro-4-oxo-5-imidazolepropanoate [Pseudomonas putida, Pseudomonas putida A3.12]
Cofactors: NAD+ [Pseudomonas putida]
Inhibitors (-): sulfite [Pseudomonas putida]

Matherly, L.H.; Phillips, A.T. Identification of enol tautomer of imidazolone propionate as the urocanase reaction product (1983), Arch. Biochem. Biophys., 220, 314-317.
Organisms: Pseudomonas putida
Protein: formerly Pseudomonas fluorescens ATCC 12633
Reaction and mechanism: 3-(5-oxo-4,5-dihydro-3H-imidazol-4-yl)propanoate = urocanate + H2O (identification of the enol tautomer of imidazolone propionate as the reaction product); 3-(5-oxo-4,5-dihydro-3H-imidazol-4-yl)propanoate = urocanate + H2O (investigation of the mechanism and stereospecificity by using 1H-NMR and C-NMR spectroscopy #1,2,4-8,12-14#)
Natural substrates and products: Urocanate + H2O -> ? (an enzyme in the histidine catabolism)
Substrates and products: 2-Fluorourocanate + H2O -> 2-Fluoroimidazolone propionate (reacts 150 times more slowly than urocanate); Urocanate + H2O -> 4,5-Dihydro-4-oxo-5-imidazolepropanoate (r)

Gerlinger, E.; Hull, W.E.; Retey, J. Mechanistic studies of the urocanase reaction using 1H- and 31P-NMR spectroscopy and the substrate analogue 2-methylurocanate (1983), Tetrahedron, 39, 3523-3528.
Organisms: Pseudomonas putida
Protein: ATCC 11299
Natural substrates and products: Urocanate + H2O -> ?
Substrates and products: 2-Aminourocanate + H2O -> 2-Aminoimidazolone propionate (reacts 1000 times more slowly than urocanate); 2-Methylurocanate + H2O -> 2-Methylimidazolone propionate (reacts 128 times more slowly than urocanate); Urocanate + H2O -> 4,5-Dihydro-4-oxo-5-imidazolepropanoate

Hug, D.H.; O'Donnell, P.S. Evidence against a temperature-dependent conformational change in urocanase from Pseudomonas putida (1985), Biochim. Biophys. Acta, 830, 101-104.
Organisms: Pseudomonas putida, Pseudomonas putida A3.12
Natural substrates and products: Urocanate + H2O -> ? [Pseudomonas putida, Pseudomonas putida A3.12]
Substrates and products: Urocanate + H2O -> 4,5-Dihydro-4-oxo-5-imidazolepropanoate [Pseudomonas putida, Pseudomonas putida A3.12]
Inhibitors (-): sulfite [Pseudomonas putida]

Consevage, M.W.; Porter, R.D.; Phillips, A.T. Cloning and expression in Escherichia coli of histidine utilization genes from Pseudomonas putida (1985), J. Bacteriol., 162, 138-146.
Organisms: Pseudomonas putida
Protein: formerly Pseudomonas fluorescens ATCC 12633
Natural substrates and products: Urocanate + H2O -> ?
Substrates and products: Urocanate + H2O -> 4,5-Dihydro-4-oxo-5-imidazolepropanoate
Cloning: genomic clone, overexpressed in Escherichia coli

Venema, R.C.; Hug, D.H. Activation of urocanase from Pseudomonas putida by electronically excited triplet species (1985), J. Biol. Chem., 260, 12190-12193.
Organisms: Pseudomonas putida, Pseudomonas putida A3.12
Reaction and mechanism: 3-(5-oxo-4,5-dihydro-3H-imidazol-4-yl)propanoate = urocanate + H2O (investigation of a regulation mechanism not dependent on light) [Pseudomonas putida]
Natural substrates and products: Urocanate + H2O -> ? [Pseudomonas putida, Pseudomonas putida A3.12]
Substrates and products: Urocanate + H2O -> 4,5-Dihydro-4-oxo-5-imidazolepropanoate [Pseudomonas putida, Pseudomonas putida A3.12]
Cofactors: NAD+ [Pseudomonas putida]

Gerlinger, E.; Retey, J. Proposal for the mechanism of action of urocanase. Interference from the inhibition by 2-methylurocanate (1987), Z. Naturforsch. C, 42, 349-352.
Organisms: Pseudomonas putida
Protein: ATCC 11299
Reaction and mechanism: 3-(5-oxo-4,5-dihydro-3H-imidazol-4-yl)propanoate = urocanate + H2O (reaction mechanism)
Natural substrates and products: Urocanate + H2O -> ?
Substrates and products: 2-Methylurocanate + H2O -> 2-Methylimidazolone propionate; Urocanate + H2O -> 4,5-Dihydro-4-oxo-5-imidazolepropanoate
Cofactors: NAD+
Inhibitors (-): 2-Methylimidazolone propionate; 2-Methylurocanate; hydroxylamine; Imidazolepropionate (competitive); NaBH4; O-Methylhydroxylamine; Sodium dithionite; sulfite

Hug, D.H.; Hunter, J.K.; Bedell, B.A. Photo- and thermal-activation of bovine liver urocanase (1988), Photochem. Photobiol., 48, 763-766.
Organisms: Bos taurus
Natural substrates and products: Urocanate + H2O -> ?
Substrates and products: Urocanate + H2O -> 4,5-Dihydro-4-oxo-5-imidazolepropanoate
Cofactors: NAD+
Inhibitors (-): Imidazolepropionate (competitive); sulfite
Specific activity: sulfite-treated inactive enzyme is photoactivatable
Source tissue: liver

O'Donnell, P.S.; Hug, D.H. Thermal activation of photoactivatable urocanase from Pseudomonas putida (1989), J. Photochem. Photobiol. B, Biol., 3, 429-435.
Organisms: Pseudomonas putida, Pseudomonas putida A3.12
Natural substrates and products: Urocanate + H2O -> ? [Pseudomonas putida, Pseudomonas putida A3.12]
Substrates and products: Urocanate + H2O -> 4,5-Dihydro-4-oxo-5-imidazolepropanoate [Pseudomonas putida, Pseudomonas putida A3.12]
Cofactors: NAD+ (tightly enzyme-bound) [Pseudomonas putida]
Inhibitors (-): cyanide (KCN) [Pseudomonas putida]; glycylglycine (reactivatable thermally) [Pseudomonas putida]; hydroxylamine (reactivatable thermally) [Pseudomonas putida]; Imidazolepropionate (competitive) [Pseudomonas putida]; NaBH4 [Pseudomonas putida]; sulfite [Pseudomonas putida]
Specific activity: sulfite-treated inactive enzyme is photoactivatable [Pseudomonas putida]

Hunter, J.K.; Hug, D.H. Specific inhibition of bacterial and bovine urocanase by glycylglycine (1989), Pept. Res., 2, 240-245.
Organisms: Bos taurus, Pseudomonas putida, Pseudomonas putida A3.12
Natural substrates and products: Urocanate + H2O -> ? [Bos taurus, Pseudomonas putida, Pseudomonas putida A3.12]
Substrates and products: Urocanate + H2O -> 4,5-Dihydro-4-oxo-5-imidazolepropanoate [Bos taurus, Pseudomonas putida, Pseudomonas putida A3.12]
Cofactors: NAD+ [Bos taurus, Pseudomonas putida]
Inhibitors (-): glycylglycine (highly specific) [Bos taurus, Pseudomonas putida]; Imidazolepropionate (competitive) [Bos taurus, Pseudomonas putida]; NaBH4 [Bos taurus, Pseudomonas putida]
Source tissue: liver [Bos taurus]

Klepp, J.; Fallert-Mฆller, A.; Grimm, K.; Hull, W.E.; Retey, J. Mechanism of action of urocanase (1990), Eur. J. Biochem., 192, 669-676.
Organisms: Pseudomonas putida
Protein: formerly Pseudomonas fluorescens ATCC 12633
Reaction and mechanism: 3-(5-oxo-4,5-dihydro-3H-imidazol-4-yl)propanoate = urocanate + H2O (investigation of the mechanism and stereospecificity by using 1H-NMR and C-NMR spectroscopy #1,2,4-8,12-14#); 3-(5-oxo-4,5-dihydro-3H-imidazol-4-yl)propanoate = urocanate + H2O (reaction mechanism)
Natural substrates and products: Urocanate + H2O -> ?
Substrates and products: Urocanate + H2O -> 4,5-Dihydro-4-oxo-5-imidazolepropanoate
Cofactors: NAD+ (tightly enzyme-bound)
Inhibitors (-): Imidazolepropionate (competitive)

Klepp, J.; Retey, J. The stoichiometry of the tightly bound NAD+ in urocanase (1989), Eur. J. Biochem., 185, 615-619.
Organisms: Pseudomonas putida
Natural substrates and products: Urocanate + H2O -> ?
Substrates and products: Urocanate + H2O -> 4,5-Dihydro-4-oxo-5-imidazolepropanoate
Cofactors: NAD+ (full enzyme activity requires NAD+ in both subunits)
Inhibitors (-): NaBH4
Specific activity: NaBH4 treated inactive enzyme is partially photoactivatable

Koberstaedt, A.; Lenz, M.; Retey, J. Isolation, sequencing and expression in E. coli of the urocanase gene from white clover (Trifolium repens) (1992), FEBS Lett., 311, 206-208.
Organisms: Trifolium repens
Protein: white clover
Natural substrates and products: Urocanate + H2O -> ?
Substrates and products: Urocanate + H2O -> 4,5-Dihydro-4-oxo-5-imidazolepropanoate
Subunits: dimer (2 * 61401, calculation from amino acid sequence)
Molecular weight: 61401 Da (2 * 61401, calculation from amino acid sequence); 122000 Da (gel filtration of the over-expressed enzyme)
Cloning: genomic clone, overexpressed in Escherichia coli

Lenz, M.; Retey, J. Cloning, expression and mutational analysis of the urocanase gene (hutU) from Pseudomonas putida (1993), Eur. J. Biochem., 217, 429-434.
Organisms: Pseudomonas putida
Natural substrates and products: Urocanate + H2O -> ?
Substrates and products: Urocanate + H2O -> 4,5-Dihydro-4-oxo-5-imidazolepropanoate
Cofactors: NAD+ (tightly enzyme-bound)
KM: 0.0354 mM for Urocanate
Cloning: genomic clone, overexpressed in Escherichia coli

Retey, J. The urocanase story: A novel role of NAD+ as electrophile (1994), Arch. Biochem. Biophys., 314, 1-16.
Organisms: Bacillus subtilis, Bos taurus, Cavia porcellus, Clostridium tetanomorphum, Felis catus, Gallus gallus, Klebsiella aerogenes, Pseudomonas putida, Rattus norvegicus, Trifolium repens
Protein: white clover [Trifolium repens]
Reaction and mechanism: 3-(5-oxo-4,5-dihydro-3H-imidazol-4-yl)propanoate = urocanate + H2O (investigation of the mechanism and stereospecificity by using 1H-NMR and C-NMR spectroscopy #1,2,4-8,12-14#) [Pseudomonas putida]; 3-(5-oxo-4,5-dihydro-3H-imidazol-4-yl)propanoate = urocanate + H2O (reaction mechanism) [Gallus gallus, Cavia porcellus, Bacillus subtilis, Rattus norvegicus, Bos taurus, Klebsiella aerogenes, Pseudomonas putida, Felis catus, Clostridium tetanomorphum, Trifolium repens]
Natural substrates and products: Urocanate + H2O -> ? [Gallus gallus, Cavia porcellus, Bacillus subtilis, Rattus norvegicus, Bos taurus, Klebsiella aerogenes, Pseudomonas putida, Felis catus, Clostridium tetanomorphum, Trifolium repens]
Substrates and products: Urocanate + H2O -> 4,5-Dihydro-4-oxo-5-imidazolepropanoate (r) [Gallus gallus, Cavia porcellus, Bacillus subtilis, Rattus norvegicus, Bos taurus, Klebsiella aerogenes, Pseudomonas putida, Felis catus, Clostridium tetanomorphum, Trifolium repens]; Urocanate + H2O -> 4,5-Dihydro-4-oxo-5-imidazolepropanoate (highly specific) [Gallus gallus, Cavia porcellus, Bacillus subtilis, Rattus norvegicus, Bos taurus, Klebsiella aerogenes, Pseudomonas putida, Felis catus, Clostridium tetanomorphum, Trifolium repens]
Cofactors: NAD+ (tightly enzyme-bound) [Bos taurus, Pseudomonas putida]
Inhibitors (-): hydroxylamine [Bos taurus, Pseudomonas putida]; hydroxylamine (strong) [Gallus gallus]
Source tissue: liver [Gallus gallus, Cavia porcellus, Rattus norvegicus, Bos taurus, Felis catus]
Cloning: genomic clone, overexpressed in Escherichia coli [Trifolium repens]

Schubert, C.; Roettele, H.; Spraul, M.; Retey, J. On the mechanism of action of urocanase: observation of the enzyme-bound NAD+ -inhibitor adduct by 13C NMR spectroscopy (1995), Angew. Chem. Int. Ed. Engl., 34, 652-4.
Organisms: Pseudomonas putida
Reaction and mechanism: 3-(5-oxo-4,5-dihydro-3H-imidazol-4-yl)propanoate = urocanate + H2O (investigation of the mechanism and stereospecificity by using 1H-NMR and C-NMR spectroscopy #1,2,4-8,12-14#)
Natural substrates and products: Urocanate + H2O -> ?
Substrates and products: Urocanate + H2O -> 4,5-Dihydro-4-oxo-5-imidazolepropanoate
Cofactors: NAD+ (tightly enzyme-bound)

Kessler, D.; Retey, J.; Schulz, G.E. Structure and action of urocanase (2004), J. Mol. Biol., 342, 183-194.
Organisms: Pseudomonas putida
Protein: hutU (P25080)
Cofactors: NAD+ (tightly bound cofactor)
Subunits: dimer
Crystal structure: hanging-drop vapour-diffusion method, crystallized after removing one of the seven free thiol groups. The crystal structure is solved by multiwavelength anomalous diffraction using a seleno-methionine derivative and then refined at 1.14 A resolution

Espinos, C.; Pineda, M.; Martinez-Rubio, D.; Lupo, V.; Ormazabal, A.; Vilaseca, M.A.; Spaapen, L.J.; Palau, F.; Artuch, R. Mutations in the urocanase gene UROC1 are associated with urocanic aciduria (2009), J. Med. Genet., 46, 407-411.
Organisms: Homo sapiens
Substrates and products: Urocanate + H2O -> 4,5-Dihydro-4-oxo-5-imidazolepropanoate
Function: malfunction (L70P and R450C mutations in the coding region of the UROC1 gene in a girl with urocanic aciduria presenting with mental retardation and intermittent ataxia. Both mutations cannot produce a fully functional enzyme, L70P substitution implies the disruption of an alpha-helix in the N-terminus, which alters its properties and therefore, its function. The R450C change renders impossible any interaction between urocanase and its substrate and loses its enzyme activity)
Variants: L70P/R450C (L70P and R450C mutations in the coding region of the UROC1 gene in a girl with urocanic aciduria presenting with mental retardation and intermittent ataxia. Both mutations cannot produce a fully functional enzyme, L70P substitution implies the disruption of an alpha-helix in the N-terminus, which alters its properties and therefore, its function. The R450C change renders impossible any interaction between urocanase and its substrate and loses its enzyme activity)
Cloning: UROC1 gene cloned into the expression vector pET100/D-TOPO with an N-terminal tag containing the Xpress epitope and a 6xHis-tag. Expressed in Escherichia coli BL21Start (D3)
Purification: native and mutant enzymes, by sonication, centrifugation and gel filtration
Application: medicine (L70P and R450C mutations in the coding region of the UROC1 gene in a girl with urocanic aciduria presenting with mental retardation and intermittent ataxia. Both mutations cannot produce a fully functional enzyme, L70P substitution implies the disruption of an alpha-helix in the N-terminus, which alters its properties and therefore, its function. The R450C change renders impossible any interaction between urocanase and its substrate and loses its enzyme activity)
Names used: UROC1; Urocanase